7-alpha-hydroxycholest-4-en-3-one 12-alpha-hydroxylase (CYP8B1, UniProt Q9UNU6)

Organism: Homo sapiens
Cofactors: Heme
EC: 1.14.13.95

Reactions catalysed:
7a-Hydroxy-cholestene-3-one + NADPH + Oxygen => 7a,12a-Dihydroxy-cholestene-3-one + NADP + Water

Reactions it takes part in:
 => Hydroxymethylglutaryl-CoA synthase, mitochondrial + NADP-dependent malic enzyme + Cholesterol 7-alpha-monooxygenase + 7-alpha-hydroxycholest-4-en-3-one 12-alpha-hydroxylase + Sterol 26-hydroxylase, mitochondrial + Lipoprotein lipase + Long-chain-fatty-acid--CoA ligase 1 + Peroxisomal bifunctional enzyme + Cytochrome P450 4A11 + Non-specific lipid-transfer protein + Peroxisomal acyl-coenzyme A oxidase 2 + Carnitine O-palmitoyltransferase 2, mitochondrial + Long-chain specific acyl-CoA dehydrogenase, mitochondrial + Medium-chain specific acyl-CoA dehydrogenase, mitochondrial

Function:
Involved in bile acid synthesis and is responsible for the conversion of 7 alpha-hydroxy-4-cholesten-3-one into 7 alpha, 12 alpha-dihydroxy-4-cholesten-3-one. Responsible for the balance between formation of cholic acid and chenodeoxycholic acid. Has a rather broad substrate specificity including a number of 7-alpha-hydroxylated C27 steroids.